Intrahepatic bile duct development enabled by ilf2 Drer
Organism: Danio rerio
Type: Gene Ontology causal activity model
Gene products: ilf2

Activities:
1. activity of ilf2 [mutant phenotype: PMID 32709532]
   is causally upstream of or within intrahepatic bile duct development [mutant phenotype: PMID 32709532]